microRNA: hsa-miR-4500
Species: Mus musculus
Database: miRTarBase
Content: experimentally tested microRNA to target interactions; genes are those of the organism named

Weak evidence from HITS-CLIP聽, PMID 24038734 (2):
Thbs1, Ankrd69
